Organism: Pseudomonas aeruginosa PAO1
Location: Cytoplasmic
General function: RNA metabolic process
Specific function: ATP binding, ATP-dependent helicase activity, nucleic acid binding, ATP-dependent RNA helicase activity

Gene Ontology:
Function: ATP binding; ATP-dependent helicase activity; nucleic acid binding; ATP-dependent RNA helicase activity
Process: RNA metabolic process

Protein: ATP-dependent RNA helicase RhlB (rhl, PA3861)